UBL5 (ubiquitin-like 5)
Signalling relations curated in SPIKE. Organism: Homo sapiens.

Interacts with: CLK1 (IP) [PMID 16189514]; SART1 (Y2H) [PMID 17145710]; CLK4 (Y2H) [PMID 17145710]